Taurine and hypotaurine metabolism

ModelSEED model template for human. Each reaction is followed by the functional roles that bring it into a model.

H+ + L-Cysteate <=> CO2 + Taurine (rxn01231; conditional)
H2O + NAD + Hypotaurine <=> NADH + H+ + Taurine (rxn01230; conditional)
O2 + Cysteamine <=> H+ + Hypotaurine (rxn01785; conditional)
  requires: cysteamine dioxygenase (EC 1.13.11.19)
2 Cytochrome c3+ + Isethionate <=> 2 Cytochrome c2+ + Sulfoacetaldehyde (rxn04790; gapfilling)
Phosphate + Sulfoacetaldehyde <=> Sulfite + Acetylphosphate (rxn03923; conditional)
2-Oxoglutarate + Taurine <=> L-Glutamate + Sulfoacetaldehyde (rxn01233; conditional)
H2O + NAD + Sulfoacetaldehyde <=> NADH + 2 H+ + Sulfoacetate (rxn04789; conditional)
H2O + 2 Cytochrome c3+ + Taurine <=> NH3 + 2 Cytochrome c2+ + Sulfoacetaldehyde (rxn01234; conditional)
Pyruvate + Taurine <=> L-Alanine + Sulfoacetaldehyde (rxn03924; conditional)
ATP + Taurocyamine <=> ADP + H+ + N-Phosphotaurocyamine (rxn02685; conditional)
O2 + 2-Oxoglutarate + Taurine => CO2 + Succinate + Sulfite + Aminoacetaldehyde (rxn03630; conditional)
  requires: Alpha-ketoglutarate-dependent taurine dioxygenase (EC 1.14.11.17)
Taurine + (5-L-Glutamyl)-peptide <=> 5-Glutamyl-taurine + Peptide (rxn06025; conditional)
L-Arginine + Taurine <=> Ornithine + Taurocyamine (rxn14301; conditional)